Characterised fungal biosynthetic genes: HC-toxin (FunBGCs)

Organism: Bipolaris zeicola SB111

Genes, in cluster order
- TOXA (AAB36607.1): major facilitator superfamily transporter TOXA

References: PMID 8704997